Itpr2 (inositol 1,4,5-trisphosphate receptor, type 2)
Rattus norvegicus, PhosphoSitePlus regulatory sites

Protein type: Channel, calcium; Channel, ligand-gated; Membrane protein, integral; Membrane protein, multi-pass
UniProt: P29995

Modified sites with a known effect (1):
- S150 phosphorylation: EKNAMRVsLDAAGNE | domain Ins145_P3_rec | function: activity, inhibited | note: phosphorylation channel modulation (open probability is decreased) | PMID 23019322
